Pathway: acetyl-CoA biosynthesis
Organism: Shouchella clausii (strain KSM-K16) (Alkalihalobacillus clausii)

Class: Metabolic intermediate biosynthesis

Sub-pathway: acetyl-CoA from acetate
Step 1 of 2: Acetate kinase, gene ackA (ABC2740), UniProt Q5WED5, EC 2.7.2.1
  acetate + ATP = acetyl phosphate + ADP [RHEA:11352]
  Cofactors: Mg(2+), Mn(2+)
  Location: Cytoplasm
  Function: Catalyzes the formation of acetyl phosphate from acetate and ATP. Can also catalyze the reverse reaction.
  Evidence for the pathway: by sequence model
